Source: MetaCyc pathway diagram

Processes:
1. ammonium + ubiquinone-9 + H2O => rhodoquinone-9 + CO2

This is the pathway rhodoquinone-9 biosynthesis

Identifier: PWY-5889
